Ortholog: transcriptional activator for dhaKLM operon
KEGG ortholog K05880
Symbol: dhaR

Functional classification:
KEGG Orthology (KO) > Brite Hierarchies > Protein families: genetic information processing > Transcription factors
Transcription factors > Prokaryotic type > Other transcription factors > Others

Genes in model organisms:
Escherichia coli K-12 MG1655: dhaR

References:
Bachler C et al. Escherichia coli dihydroxyacetone kinase controls gene expression by binding to transcription factor DhaR. EMBO J 24:283-93 (2005) PMID:15616579
